Transport systems of one family in the Transporter Classification Database (Putative transport proteins).

Uncharacterized protein of 329 aas and 8 TMSs in a 4 + 4 arrangement.
Example: UP of Lokiarchaeum sp. GC14_75 (marine sediment metagenome)
Protein: KKK41321 - KKK41321.1 hypothetical protein Lokiarch_43800 - Lokiarchaeum sp. GC14_75 - 8 TMS

Uncharacterized protein of 308 aas and 8 or 9 TMSs in a 4 or 5 + 4 TMS arrangement
Example: UP of Candidatus Thorarchaeota archaeon (wetland metagenome)
Protein: RDE10902 - RDE10902.1 hypothetical protein C4K48_12930 - Candidatus Thorarchaeota archaeon - 8 TMS

Uncharacterized protein of 287 aas and 8 TMSs in a 4 + 4 TMS arrangement.
Example: UP of Candidatus Bathyarchaeota archaeon (hot springs metagenome)
Protein: HGT90508.1 - TPA: hypothetical protein ENU68_01955 - Candidatus Bathyarchaeota archaeon - 8 TMS

Uncharacterized protein of 305 aas and 8 TMSs in a clear 2 + 2 + 2 + 2 TMS arrangement.
Example: UP of Candidatus Korarchaeota archaeon (marine sediment metagenome)
Protein: NIQ06385.1 - hypothetical protein GWO20_11875 - Candidatus Korarchaeota archaeon - 8 TMS

This is The Uncharacterized Archaeal 8/9 TMS (UAr8/9) Family (TC 9.B.296).